Organism: Corynebacterium amycolatum SK46
Source: RegPrecise 3
Regulator type: RNA regulatory element
Size: 1 genes in 1 operons
Method: comparative genomics reconstruction; positions are relative to the first gene's start codon

Regulated operons:
Operon mgtE
  Element: AACAACCTCGTTAGG... at -218 (score 33.4)
  mgtE (CORAM0001_0484): Magnesium transporter

Regulon: ykoK regulon
Biological process: Magnesium homeostasis
Effector: Magnesium ion, (Mg2+)
Regulator family: RF00380
Regulog: ykoK - Corynebacteriaceae
